Direct Red 81
Homo sapiens, Comparative Toxicogenomics Database, MeSH C062246

Interactions in context:
- Direct Red 81 inhibits the reaction [IYD protein results in increased metabolism of Monoiodotyrosine] (PMID 33352258)
